multiple organisms: enzymatic reactions outside pathways, EC 1.7

Source: MetaCyc

Reactions:
- 2 H+ + methyl red + 2 NADH => anthranilate + N,N-dimethyl-1,4-phenylenediamine + 2 NAD+ (EC 1.7.1.17; RXN0-5375)
   enzyme: FMN dependent NADH-azoreductase [Escherichia coli], encoded by azoR (b1412); cofactors: FMN; located in cytosol
- trimethylamine N-oxide + 2 reduced TorC protein + 3 H+ => trimethylamine + 2 oxidized TorC protein + H2O (EC 1.7.2.3; RXN-19618)
   enzyme: trimethylamine N-oxide reductase [Escherichia coli], encoded by torA (b0997); cofactors: bis(guanylyl molybdopterin) cofactor; located in periplasm (sensu Gram-negative Bacteria)
- trimethylamine N-oxide + 2 reduced TorY protein + 3 H+ => trimethylamine + 2 oxidized TorY protein + H2O (EC 1.7.2.3; RXN-19619)
   enzyme: trimethylamine N-oxide reductase [Escherichia coli], encoded by torZ (b1872); cofactors: a W/Mo-molybdopterin cofactor; inhibited by dimethyl sulfoxide reductase, chain A (competitive)
- 2 nitric oxide + 2 reduced pseudoazurin + 2 H+ => nitrous oxide + 2 oxidized pseudoazurin + H2O (EC 1.7.9.-; RXN-12643)
   enzyme: nitric oxide reductase [Paracoccus denitrificans], encoded by norC (Q51662)
- hydroxylamine + oxygen => nitrite + H2O + H+ (EC 1.7.3.6; RXN-13595)
   enzyme: hydroxylamine oxidoreductase, gene not recorded (protein hydroxylamine oxidoreductase subunit)
   enzyme: hydroxylamine oxidase, gene not recorded; cofactors: Fe3+
- 1-chloro-4-nitrobenzene + 2 NADPH + 2 H+ => 1-chloro-4-hydroxylaminobenzene + 2 NADP+ + H2O (EC 1.7.1.16; RXN-8833)
   enzyme: 4-chloronitrobenzene nitroreductase, gene not recorded
   enzyme: nitrobenzene nitroreductase [Comamonas testosteroni], encoded by cnbA
- nitrobenzene + 2 NADPH + 2 H+ => N-phenylhydroxylamine + 2 NADP+ + H2O (EC 1.7.1.16; RXN-8815)
   enzyme: nitrobenzene nitroreductase, gene not recorded; cofactors: FMN
   enzyme: nitrobenzene nitroreductase, gene not recorded
   enzyme: nitrobenzene nitroreductase [Comamonas testosteroni], encoded by cnbA
- 3 nitrite + 2 H+ <=> 2 nitric oxide + nitrate + H2O (EC 1.7.6.1; RXN-12316)
   enzyme: nitrite dismutase [Rhodnius prolixus], encoded by RPU61144 (Q6PQK2); cofactors: heme b
- 2,4,6-trinitrotoluene + 2 NADPH + 2 H+ => 4-hydroxylamino-2,6-dinitrotoluene + H2O + 2 NADP+ (EC 1.7.1.-; RXN1G01-60)
   enzyme: enzyme [Pseudomonas putida], encoded by pnrA
- GMP + NADPH + 2 H+ => IMP + ammonium + NADP+ (EC 1.7.1.7; GMP-REDUCT-RXN)
   enzyme: GMP reductase [Escherichia coli], encoded by guaC (b0104); inhibited by ATP; located in cytosol
- a C-nitro compound + 2 NADPH + 2 H+ => a reduced nitroaromatic compound + 2 NADP+ + H2O (EC 1.7.1.M4; R303-RXN)
   enzyme: NADPH-dependent nitroreductase NfsA [Escherichia coli], encoded by nfsA (b0851); cofactors: FMN; located in cytosol
- nitrous oxide + NAD(P)+ + H2O <=> 2 nitric oxide + NAD(P)H + H+ (EC 1.7.1.14; RXN-12112)
   enzyme: nitric oxide reductase [Fusarium oxysporum], encoded by CYP55A1 (P23295)
- a C-nitro compound + 2 NAD(P)H + 2 H+ => a reduced nitroaromatic compound + 2 NAD(P)+ + H2O (EC 1.7.1.-; RXN-13853)
   enzyme: NAD(P)H nitroreductase [Escherichia coli], encoded by nfsB (b0578); cofactors: FMN; located in cytosol
- nitrate + NAD(P)H + H+ => nitrite + H2O + NAD(P)+ (EC 1.7.1.2; NITRATE-REDUCTASE-NADPORNOPH-RXN)
   enzyme: nitrate reductase [Klebsiella oxytoca], encoded by nasC (Q48467) + nasA (Q06457); cofactors: bis(guanylyl molybdopterin) cofactor, a [2Fe-2S] iron-sulfur cluster, a [4Fe-4S] iron-sulfur cluster
- H+ + a reduced unknown electron carrier + hydroxylamine => ammonium + H2O + an oxidized unknown electron carrier (EC 1.7.99.1; HYDROXYLAMINE-REDUCTASE-RXN)
   enzyme: hydroxylamine reductase [Escherichia coli], encoded by hcp (b0873); activated by hydrogen cyanide; inhibited by oxygen; located in cytosol
- nitrite + 3 NADH + 5 H+ => ammonium + 2 H2O + 3 NAD+ (EC 1.7.1.15; RXN-13854)
   enzyme: nitrite reductase - NADH dependent [Escherichia coli], encoded by nirD (b3366) + nirB (b3365); cofactors: a [FeS] iron-sulfur cluster, siroheme, FAD; inhibited by p-chloromercuribenzoate, NAD+, arsenite, hydrogen cyanide, sulfite; located in cytosol
- 2 nitric oxide + NADH + H+ => nitrous oxide + NAD+ + H2O (EC 1.7.1.14; RXN-14138)
   enzyme: nitrous oxide:NAD oxidoreductase [Fusarium oxysporum], encoded by CYP55A1 (P23295)
